Resveratrol
Drosophila melanogaster, Comparative Toxicogenomics Database, MeSH D000077185

Resveratrol affects the expression of mRNA:
- GstD1, Hsp68, Ilp3, Ilp5, Prx6a, Prx6b, Prx6c (PMID 22083438)

Resveratrol results in increased activity of protein:
- slpr (PMID 16451733)

Interactions in context:
- TAK1 mutant form inhibits the reaction [Resveratrol results in increased activity of SLPR protein] (PMID 16451733)

Effects on cell and tissue processes:
- Resveratrol affects determination of adult lifespan (PMID 22083438)
- Resveratrol affects the reaction [SOD1 protein affects determination of adult lifespan] (PMID 22083438)
